Decrease, Photosynthesis leads to Decreased, mitochondrial oxidative phosphorylation
Key event relationship 3557, AOP-Wiki
Upstream event: Decrease, Photosynthesis
Downstream event: Decreased, mitochondrial oxidative phosphorylation

Taxa (evidence): Lemna minor (high), Arabidopsis thaliana (high), Chlamydomonas reinhardtii (high)
Life stages: All life stages (high)
Sex: Unspecific (high)

Part of:
- Binding to plastoquinone B site leading to decreased population growth rate via photosystem II inhibition (AOP 567)

Description:
The KER between decreased photosynthesis and decreased mitochondrial oxidative phosphorylation (OXPHOS) reflects the tight metabolic coupling between chloroplast carbon fixation and mitochondrial respiration in photosynthetic eukaryotes. Reduced photosynthetic electron transport lowers ATP and NADPH production and limits CO₂ assimilation, thereby decreasing carbohydrate availability for mitochondrial respiration (Maxwell & Johnson, 2000). As a consequence, reduced supply of pyruvate and tricarboxylic acid (TCA) cycle intermediates constrains electron input into the mitochondrial electron transport chain, diminishing OXPHOS activity and ATP synthesis (Milligan et al., 2015). Furthermore, disruption of photosynthetic redox balance can alter respiratory flux and mitochondrial energy metabolism, reinforcing cross-organelle energetic dependence.

Evidence collection:
Evidence was collected through targeted literature searches linking photosynthetic inhibition to respiratory and mitochondrial endpoints, including oxygen consumption, ATP synthesis rates, and OXPHOS enzyme activity. Screening incorporated studies measuring both chlorophyll fluorescence (Fv/Fm) and mitochondrial respiration parameters to ensure mechanistic continuity between reduced carbon fixation and diminished oxidative phosphorylation.

Weight of evidence:
Experimental evidence demonstrates that inhibition of photosynthesis reduces mitochondrial respiration due to diminished carbon substrate supply. Studies measuring chlorophyll fluorescence (Fv/Fm) and carbon fixation show that reduced photosynthetic performance directly limits carbohydrate production (Maxwell & Johnson, 2000). In phytoplankton and plants, decreased ¹⁴C assimilation is associated with reduced respiratory oxygen consumption, reflecting constrained substrate flow into the tricarboxylic acid cycle (Milligan et al., 2015). Additionally, stress-induced impairment of photosynthetic electron transport alters cellular redox balance, influencing mitochondrial metabolic flux. Together, these findings support a mechanistic link between decreased photosynthetic carbon assimilation and reduced mitochondrial oxidative phosphorylation activity.

Biological plausibility:
Substantial evidence demonstrates tight functional integration between chloroplast photosynthesis and mitochondrial oxidative phosphorylation in photosynthetic eukaryotes. Photosynthetically derived carbohydrates provide the primary substrates for glycolysis and the tricarboxylic acid (TCA) cycle, which generate NADH and FADH₂ for the mitochondrial electron transport chain (Raghavendra & Padmasree, 2003). When photosynthetic carbon assimilation declines, respiratory substrate availability is reduced, resulting in decreased mitochondrial electron transport and ATP synthesis (Noguchi & Yoshida, 2008). In addition, chloroplast–mitochondria redox shuttles coordinate cellular NAD(P)H balance; disruption of photosynthetic electron flow alters mitochondrial respiratory flux and energy homeostasis (Noctor et al., 2007). Together, these studies support a mechanistic linkage whereby decreased photosynthesis constrains mitochondrial oxidative phosphorylation through substrate limitation and redox coupling.

Empirical evidence:
The empirical support of this KER is considered moderate.
Rationale: A substantial body of experimental evidence demonstrates incidence and temporal concordance between reduced photosynthetic carbon assimilation and decreased mitochondrial respiration in photosynthetic organisms. However, fewer studies directly quantify oxidative phosphorylation parameters (e.g., ATP synthesis rate, respiratory control ratio) alongside photosynthetic inhibition, limiting quantitative resolution.
Evidence
Dose concordance: In plant mesophyll cells, inhibition of photosynthesis using PSII inhibitors (e.g., DCMU) reduces carbohydrate production and is accompanied by decreases in mitochondrial respiratory flux and coupled oxidative metabolism (Padmasree et al., 2001; Noguchi & Yoshida, 2008).
Incidence concordance: Experimental reductions in carbon fixation consistently correspond with reduced mitochondrial oxygen consumption due to limited substrate flow into glycolysis and the TCA cycle (Raghavendra, 1994; Raghavendra & Padmasree, 2003).
Temporal concordance: Respiratory adjustments occur rapidly following changes in photosynthetic performance, particularly under illuminated conditions where chloroplast–mitochondrial coupling is strongest (Noguchi & Yoshida, 2008).
Mechanistic concordance: Chloroplast–mitochondria metabolite exchange and redox shuttling provide a mechanistic basis whereby reduced photosynthetic ATP/NADPH production constrains mitochondrial electron transport and oxidative phosphorylation (Noctor et al., 2007; Igamberdiev, 2023).

Uncertainties and inconsistencies:
Uncertainty arises because mitochondrial respiration can be partially maintained through alternative substrates (e.g., stored carbohydrates or photorespiration), buffering short-term declines in photosynthesis. Additionally, some studies report compensatory increases in respiratory activity under stress. Direct measurements of OXPHOS parameters are limited, reducing quantitative precision of this linkage.

Known modulating factors:
Modulating Factor (MF) | MF Specification | Effect(s) on the KER | Reference(s)
Light intensity | Low vs. high irradiance; photoinhibitory vs. optimal light | High light amplifies chloroplast–mitochondria redox coupling and increases respiratory demand; low light reduces substrate flux, weakening the linkage | Noguchi & Yoshida, 2008
Carbon availability | CO₂ concentration; carbohydrate reserves | Low CO₂ or depleted carbohydrate pools strengthen substrate limitation, enhancing the impact of reduced photosynthesis on OXPHOS | Raghavendra & Padmasree, 2003
Developmental stage | Young vs. mature leaves/cells | Younger tissues with higher metabolic turnover show stronger coupling between carbon fixation and respiration | Padmasree et al., 2001
Alternative oxidase (AOX) activity | Induction of AOX pathway under stress | AOX can partially uncouple electron transport from ATP production, modifying the magnitude of OXPHOS reduction | Noctor et al., 2007
Temperature | Suboptimal vs. optimal temperature | Temperature affects both photosynthesis and mitochondrial enzyme kinetics, altering respiratory compensation capacity | Noguchi & Yoshida, 2008
Nutrient status | Nitrogen or phosphate limitation | Nutrient stress modifies carbon allocation and respiratory metabolism, influencing the strength of organelle coupling | Raghavendra, 1994
Stress-induced ROS | Elevated ROS levels | Oxidative stress can impair both chloroplast and mitochondrial function, potentially amplifying the KER | Igamberdiev, 2023

Quantitative understanding:
The quantitative understanding of this KER is moderate
Rationale:
few experimental studies demonstrate that reductions in photosynthetic carbon assimilation (via chemical inhibition or metabolic perturbation) coincide with decreases in mitochondrial respiratory activity in iprimary producers. While dose–response characterization of mitochondrial OXPHOS secondary to photosynthesis inhibition is not common, proportional decreases in respiration align with graded photosynthetic impairment.
Dose-reponse concordance: In Lemna minor exposed to gamma radiation for 7 days, CO₂ uptake declined dose-dependently (EDR10 = 2.8 mGy/h; EDR50 = 53.2 mGy/h), while mitochondrial membrane potential (MMP, proxy for OXPHOS) decreased at higher thresholds (EDR10 = 21.8 mGy/h; EDR50 = 144.7 mGy/h). The lower sensitivity threshold for photosynthesis relative to MMP supports upstream–downstream quantitative concordance between decreased carbon assimilation and mitochondrial dysfunction (Xie et al., 2019).
Temporal concordance: Both photosynthesis endpoints and mitochondrial membrane potential (MMP) were measured after the same 7-day exposure period. Declines in CO₂ uptake and PSII efficiency co-occurred with significant reductions in MMP at ≥24 mGy/h, demonstrating coordinated impairment of chloroplast and mitochondrial function within the same biological timeframe (Xie et al., 2019).

Response-response relationship:
The biological plausibility of this KER is high due to the fundamental metabolic coupling between chloroplasts and mitochondria in photosynthetic eukaryotes. Photosynthesis generates carbohydrates that serve as substrates for glycolysis and the tricarboxylic acid (TCA) cycle, providing reducing equivalents (NADH, FADH₂) to the mitochondrial electron transport chain (Milligan et al., 2015). Reductions in PSII efficiency and carbon fixation therefore constrain respiratory substrate availability (Maxwell & Johnson, 2000). Furthermore, chloroplast and mitochondrial redox states are interconnected through metabolite exchange and shared energy demands, linking photosynthetic performance with respiratory flux. Disruption of photosynthetic electron transport alters cellular redox balance and impacts downstream mitochondrial ATP production (Broser et al., 2011; Delieu & Walker, 1981).

Time scale:
The time-scale of this KER is rapid under illuminated conditions. Experimental inhibition of photosynthesis leads to measurable decreases in mitochondrial respiratory flux within minutes to hours, reflecting immediate limitation of carbon substrates and redox imbalance (Noguchi & Yoshida, 2008; Padmasree et al., 2001). Sustained inhibition can prolong respiratory suppression.

Feedback loops:
Reduced photosynthesis limits carbohydrate supply to mitochondria, decreasing OXPHOS and ATP production. Lower ATP availability can further constrain chloroplast metabolism, reinforcing energetic limitation (Raghavendra & Padmasree, 2003). Additionally, redox imbalance promotes reactive oxygen species formation, which can impair both chloroplast and mitochondrial function, amplifying metabolic suppression (Noctor et al., 2007).

Taxonomic applicability:
Taxonomic applicability:
This KER applies broadly to oxygenic photosynthetic eukaryotes in which chloroplast carbon fixation supplies substrates for mitochondrial respiration. It is strongly supported in higher plants, green algae, and photosynthetic protists, where chloroplast–mitochondria metabolic coupling is well documented (Raghavendra & Padmasree, 2003; Noguchi & Yoshida, 2008). Applicability to cyanobacteria is limited because respiration and photosynthesis occur within the same cellular membrane system rather than in distinct organelles.
Sex applicability:
Not sex-specific. The metabolic linkage between photosynthesis and mitochondrial oxidative phosphorylation is fundamental to cellular bioenergetics and operates similarly in male and female individuals of dioecious plants. In unicellular algae and clonal macrophytes, sex differentiation is generally not relevant.
Life-stage applicability:
Applicable across all photosynthetically active life stages, including vegetative cells, seedlings, mature leaves, and reproductive tissues that perform photosynthesis. The magnitude of coupling may vary with developmental stage due to differences in metabolic demand, carbohydrate storage capacity, and respiratory flexibility (Padmasree et al., 2001).
Chemical domain:
Relevant to chemicals that reduce photosynthetic carbon assimilation, including PSII inhibitors (e.g., triazines, phenylureas), PSI inhibitors, electron transport disruptors, pigment synthesis inhibitors, and carbon fixation inhibitors. Chemicals acting exclusively on mitochondria without affecting photosynthesis fall outside this KER. Indirect stressors (e.g., light deprivation, CO₂ limitation) are also within scope if they reduce carbon fixation and secondarily constrain mitochondrial oxidative phosphorylation.

References:
Broser, M., Glöckner, C., Gabdulkhakov, A., Guskov, A., Buchta, J., Kern, J., Müh, F., Dau, H., Saenger, W., & Zouni, A. (2011). Structural basis of cyanobacterial photosystem II inhibition by the herbicide terbutryn. Journal of Biological Chemistry, 286(18), 15964–15972.
Delieu, T., & Walker, D.A. (1981). Polarographic measurement of photosynthetic oxygen evolution by leaf discs. New Phytologist, 89(2), 165–178.
Igamberdiev, A.U. (2023). Mitochondria in photosynthetic cells: Coordinating redox and energy metabolism. Plant Physiology, 191(4), 2104–2120.
Maxwell, K., & Johnson, G.N. (2000). Chlorophyll fluorescence—a practical guide. Journal of Experimental Botany, 51(345), 659–668.
Milligan, A.J., Halsey, K.H., & Behrenfeld, M.J. (2015). Advancing interpretations of ¹⁴C-uptake measurements in the context of phytoplankton physiology and ecology. Journal of Plankton Research, 37(4), 692–698.
Noctor, G., De Paepe, R., & Foyer, C.H. (2007). Mitochondrial redox biology and homeostasis in plants. Trends in Plant Science, 12(3), 125–134.
Noguchi, K., & Yoshida, K. (2008). Interaction between photosynthesis and respiration in illuminated leaves. Mitochondrion, 8(1), 87–99.
Padmasree, K., Padmavathi, L., & Raghavendra, A.S. (2001). Essentiality of mitochondrial oxidative metabolism for photosynthetic performance in plant cells. Plant Physiology, 125(2), 617–626.
Raghavendra, A.S. (1994). Interdependence of photosynthesis and respiration in plant cells. Photosynthesis Research, 38, 3–14.
Raghavendra, A.S., & Padmasree, K. (2003). Beneficial interactions of mitochondrial metabolism with photosynthetic carbon assimilation. Trends in Plant Science, 8(11), 546–553.
Xie, L., Solhaug, K.A., Song, Y., Brede, D.A., Lind, O.C., Salbu, B., & Tollefsen, K.E. (2019). Modes of action and adverse effects of gamma radiation in an aquatic macrophyte Lemna minor. Science of the Total Environment, 680, 23–34.